Pathway: hydrogen sulfide biosynthesis
Organism: Magnetococcus marinus (strain ATCC BAA-1437 / JCM 17883 / MC-1)

Class: Sulfur metabolism

Sub-pathway: sulfite from sulfate
Step 1 of 3: Sulfate adenylyltransferase subunit 2, gene cysD (Mmc1_1017), UniProt A0L6E2, EC 2.7.7.4
  sulfate + ATP + H(+) = adenosine 5'-phosphosulfate + diphosphate [RHEA:18133]
  Evidence for the pathway: by sequence model
